Regulon: CadR-PbrR regulon
Species: Pseudoalteromonas haloplanktis TAC125
Database: RegPrecise 3
Biological process: Lead resistance; Cadmium resistance
Effector: Lead ion, (Pb2+); Cadmium, ion (Cd2+)
Regulator family: MerR
Regulator locus tag: PSHAa0575
Regulog: CadR-PbrR - Alteromonadales
Regulator type: Transcription factor
Regulation mode: activator
Size: 4 genes in 1 operons
Method: comparative genomics reconstruction; positions are relative to the first gene's start codon

Regulated operons:
Operon ATW7_03852-czcC-czcB-czcA
  Site: ACCTTCCAGTAACTAGAAGGT at -93 (score 5.2)
  ATW7_03852 (PSHAa0576): conserved protein of unknown function
  czcC (PSHAa0577): Heavy metal efflux RND outer membrane protein
  czcB (PSHAa0578): Heavy metal efflux RND transporter, membrane fusion protein
  czcA (PSHAa0579): Heavy metal efflux RND transmembrane protein
